N/A, hypoxia
Key event 590, AOP-Wiki

Level of organisation: Tissue
Component: process hypoxia (MP:0005039), action decreased
Upstream events: Respiratory distress/arrest; Inhibition, Prolyl hydroxylases
Downstream events: Increased, amputations; Increase, Cancer

Part of:
- Sodium channel inhibition leading to congenital malformations (AOP 94, as key event)
- Succinate dehydrogenase inactivation leads to cancer through hypoxic-like mechanisms (AOP 546, as key event)